Ortholog: chromodomain-helicase-DNA-binding protein 1
KEGG ortholog K11367
Symbol: CHD1
EC: 5.6.2.-

[Diseases]
  Pilarowski-Bjornsson syndrome (H02507)

[Functional classification]
  KEGG Orthology (KO) > Brite Hierarchies > Protein families: genetic information processing > Transcription machinery
  KEGG Orthology (KO) > Brite Hierarchies > Protein families: genetic information processing > Chromosome and associated proteins
  Transcription machinery > Eukaryotic type > RNA polymerase II system > Coactivators > SAGA/TFTC/STAGA complex
  Chromosome and associated proteins > Eukaryotic type > Histone modification proteins > HAT complexes > SAGA complex
  Chromosome and associated proteins > Eukaryotic type > Histone modification proteins > HAT complexes > SLIK complex

[Genes in model organisms]
  Homo sapiens (human): CHD1
  Mus musculus (house mouse): Chd1
  Drosophila melanogaster (fruit fly): Chd1
  Caenorhabditis elegans (nematode): chd-1
  Saccharomyces cerevisiae (budding yeast): CHD1
  Arabidopsis thaliana (thale cress): CHR5
  Rattus norvegicus (rat): Chd1
  Danio rerio (zebrafish): chd1
  Schizosaccharomyces pombe (fission yeast): hrp1, hrp3
  Oryza sativa japonica (Japanese rice): 4344175

[Cross-references]
  GO: 0003678

[References]
  Lusser A et al. Distinct activities of CHD1 and ACF in ATP-dependent chromatin assembly. Nat Struct Mol Biol 12:160-6 (2005) doi:10.1038/nsmb884
